Pathway figure: Pharmacological mechanism of adaptive immune responses induced by mRNA-based dendritic cell (DC) vaccines
Paper: Dendritic cell vaccines: Current research progress, challenges, and opportunities. Shilin Zhang, et al. Genes Dis. 2026 Jul;13(4). PMC13050070, F1

Caption: Pharmacological mechanism of adaptive immune responses induced by mRNA-based dendritic cell (DC) vaccines. mRNA is transfected into DCs using lipid nanoparticles (LNPs) or electrofection, translated by ribosomes to either be released from the cell or degraded by proteasomes for loading onto MHC class I molecules, and presented to CD8+ T cells (solid line arrow, left). mRNA is reverse-transcribed and integrated into the cell nucleus following DC infection by a retrovirus (solid line arrow, right). MHC class II pathway works for the presentation of exogenous proteins (dashed line arrow)
